# hINSL5: A8-21 (T9R)
Type: peptide

Targets:
1. RXFP4 [RXFP4] (agonist, full agonist; pIC50 7.7; human; PMID 26824523)
2. RXFP4 [RXFP4] (agonist, full agonist; pKi 7.5; human; PMID 26824523)